PGS1 (SGD:S000000510)
GO-CAM causal activity model. Organism: Saccharomyces cerevisiae S288C.

Annotated activities:
- PGS1 has CDP-diacylglycerol-glycerol-3-phosphate 3-phosphatidyltransferase activity [mutant phenotype: PMID 9545322]
- PGS1 acts in cardiolipin biosynthetic process [mutant phenotype: PMID 9545322]
Other statements:
- PGS1 (located in mitochondrion) [direct assay: PMID 9799363]